CEP250 (centrosomal protein 250)
Homo sapiens, PhosphoSitePlus regulatory sites

Protein type: Cell cycle regulation
UniProt: Q9BV73

Modified sites with a known effect (5):
- S2064 phosphorylation: REQLLEKsLAQRVQE | process: cytoskeletal reorganization | note: regulates centrosome-seperation | PMID 32606248
- S2392 phosphorylation: AGLHHSLsHSLLAVA | process: cell cycle regulation | PMID 20708153
- S2394 phosphorylation: LHHSLSHsLLAVAQA | process: cell cycle regulation | PMID 20708153
- S2417 phosphorylation: ETRRLDEsLTQSLTS | function: intracellular localization | process: cell cycle regulation | PMID 21723128; 25660448
- S2421 phosphorylation: LDESLTQsLTSPGPV | function: intracellular localization | process: cell cycle regulation | PMID 21723128; 25660448
